Organism: Haemophilus influenzae (strain 86-028NP)

Sub-pathway: (R)-lactate from methylglyoxal
Step 2 of 2: Hydroxyacylglutathione hydrolase, gene gloB (NTHI1896), UniProt Q4QJZ3, EC 3.1.2.6
  an S-(2-hydroxyacyl)glutathione + H2O = a 2-hydroxy carboxylate + glutathione + H(+) [RHEA:21864]
  Cofactors: Zn(2+)
  Evidence for the pathway: by sequence model

Pathway: methylglyoxal degradation (secondary metabolite metabolism) in Haemophilus influenzae (strain 86-028NP).
